interleukin 2 receptor alpha
KEGG ortholog K05068
Symbol: IL2RA, CD25

Pathways:
Cytokine-cytokine receptor interaction (map04060)
Viral protein interaction with cytokine and cytokine receptor (map04061)
Endocytosis (map04144)
PI3K-Akt signaling pathway (map04151)
JAK-STAT signaling pathway (map04630)
Hematopoietic cell lineage (map04640)
Th1 and Th2 cell differentiation (map04658)
Th17 cell differentiation (map04659)
Measles (map05162)
Human T-cell leukemia virus 1 infection (map05166)
Pathways in cancer (map05200)

Diseases:
Type 1 diabetes mellitus (H00408)
Disorders of adaptive immunity (H02526)

Functional classification:
KEGG Orthology (KO) > Brite Hierarchies > Protein families: signaling and cellular processes > Cytokine receptors
KEGG Orthology (KO) > Brite Hierarchies > Protein families: signaling and cellular processes > CD molecules
Cytokine receptors > Interleukin receptor families > IL2 receptor family
CD molecules > Proteins

Genes in model organisms:
Homo sapiens (human): IL2RA
Mus musculus (house mouse): Il2ra
Rattus norvegicus (rat): Il2ra

Cross-references:
GO: 0004911

References:
Nikaido T et al. Molecular cloning of cDNA encoding human interleukin-2 receptor. Nature 311:631-5 (1984) PMID:6090949
Minami Y et al. The IL-2 receptor complex: its structure, function, and target genes. Annu Rev Immunol 11:245-68 (1993) PMID:8476561
Knevel R et al. Association of variants in IL2RA with progression of joint destruction in rheumatoid arthritis. Arthritis Rheum 65:1684-93 (2013) doi:10.1002/art.37938
